Data on one enzyme class from the literature (BRENDA)
Substrates and products in Mus musculus: enzyme acts as a bifunctional glycosyltransferase, with both xylosyltransferase and glucuronyltransferase activities, producing repeating units of [3-alpha-D-xylosyl-(1->3)-beta-D-glucuronyl-1-] [Inamori 2013]; enzyme is specific for transfer of D-xylose and D-glucuronate [Inamori 2013]; UDP-alpha-D-glucuronate + 4-nitrophenyl alpha-D-xyloside -> UDP + 4-nitrophenyl beta-D-glucuronyl-(1->3)-alpha-D-xyloside (glucuronosyltransferase activity of the bifunctional enzyme) [Inamori 2013]; UDP-alpha-D-xylose + 4-methylumbelliferyl beta-D-glucuronate -> UDP + 4-methylumbelliferyl alpha-D-xylosyl-(1->3)-beta-D-glucuronate (xylosyltransferase activity of the bifunctional enzyme) [Inamori 2013]
Localisation in Mus musculus: membrane [Inamori 2013]
Variants in Mus musculus: D242N/D244N (glucuronyltransferase activity is comparable to that in wild type, whereas xylosyltransferase activity is undetectable) [Inamori 2013]; D563N/D565N (glucuronyltransferase activity is comparable to that in wild type, whereas xylosyltransferase activity is undetectable) [Inamori 2013]; expression of a secreted form that lack the transmembrane domain [Inamori 2013]
pH optimum in Mus musculus: 5 (xylosyltransferase activity, recombinant protein lacking the transmembrane domain) [Inamori 2013]; 5.5 (glucuronyltransferase activity, recombinant protein lacking the transmembrane domain) [Inamori 2013]; 5.5-8 (glucuronyltransferase activity, recombinant protein lacking the transmembrane domain) [Inamori 2013]; 5.5-9 (xylosyltransferase activity, recombinant protein lacking the transmembrane domain) [Inamori 2013]
Substrates and products in Homo sapiens: enzyme acts as a bifunctional glycosyltransferase, with both xylosyltransferase and glucuronyltransferase activities, producing repeating units of [3-alpha-D-xylosyl-(1->3)-beta-D-glucuronyl-1-] [Inamori 2012]; UDP-alpha-D-glucuronate + 4-nitrophenyl alpha-D-xyloside -> UDP + 4-nitrophenyl beta-D-glucuronyl-(1->3)-alpha-D-xyloside (glucuronosyltransferase activity of the bifunctional enzyme) [Inamori 2012]; UDP-alpha-D-xylose + 4-methylumbelliferyl beta-D-glucuronate -> UDP + 4-methylumbelliferyl alpha-D-xylosyl-(1->3)-beta-D-glucuronate (xylosyltransferase activity of the bifunctional enzyme) [Inamori 2012]; UDP-alpha-D-xylose + beta-D-glucuronosyl-[O-mannosyl-chain of alpha-dystroglycan] -> UDP + alpha-D-xylosyl-(1->3)-beta-D-glucuronosyl-(1->3)-[O-mannosyl-chain of alpha-dystroglycan] [Inamori 2012]
Function in Homo sapiens: physiological function (enzyme acts as a bifunctional glycosyltransferase, with both xylosyltransferase and glucuronyltransferase activities, producing repeating units of [3-xylose-alpha-(1->3)-glucuronic acid-beta-1-]. LARGE synthesizes the polymer on the O-mannosyl glycan of alpha-dystroglycan in vivo. The LARGE-synthesized, negatively charged glycan on alpha-dystroglycan likely binds to laminin through electrostatic associations with these basic patches) [Inamori 2012]
Variants in Homo sapiens: D242N/D244N (glucuronyltransferase activity is comparable to that in wild type, whereas xylosyltransferase activity is undetectable) [Inamori 2012]; D563N/D565N (glucuronyltransferase activity is comparable to that in wild type, whereas xylosyltransferase activity is undetectable) [Inamori 2012]
Cloning in Homo sapiens: expression in HEK-293 cell [Inamori 2012]

Enzyme: EC 2.4.2.B18: alpha-dystroglycan xylosyltransferase.
Class: Transferases > Glycosyltransferases > Pentosyltransferases
Synonyms: LARGE1, like-acetylglucosaminyltransferase
Protein in Mus musculus: Large2 (Q5XPT3), Large1 (Q9Z1M7) (Large2 (Q5XPT3): isoform LARGE2; Large1 (Q9Z1M7): isoform LARGE1) [Inamori 2013]
Names used in Mus musculus: LARGE1 [Inamori 2013]
Protein in Homo sapiens: LARGE1 (O95461) (bifunctional glycosyltransferase, with both xylosyltransferase and glucuronyltransferase activities) [Inamori 2012]
Names used in Homo sapiens: LARGE1 [Inamori 2012]; like-acetylglucosaminyltransferase [Inamori 2012]

References:
[Inamori 2013] Inamori, K.; Hara, Y.; Willer, T.; Anderson, M.E.; Zhu, Z.; Yoshida-Moriguchi, T.; Campbell, K.P. Xylosyl- and glucuronyltransferase functions of LARGE in alpha-dystroglycan modification are conserved in LARGE2 (2013), Glycobiology, 23, 295-302 .
[Inamori 2012] Inamori, K.; Yoshida-Moriguchi,T.; Hara, Y.; Anderson, M.E.; Yu, L.; Campbell, K.P. Dystroglycan function requires xylosyl- and glucuronyltransferase activities of LARGE (2012), Science, 335, 93-96 .